Bclaf1 (MGI:MGI:1917580)
Organism: Mus musculus
Type: Gene Ontology causal activity model

Annotated activities:
- Bclaf1 has DNA binding [sequence orthology: GO_REF:0000008]
- Bclaf1 acts causally upstream of or within negative regulation of DNA-templated transcription [sequence orthology: GO_REF:0000008]
- Bclaf1 acts causally upstream of or within cellular response to leukemia inhibitory factor [expression pattern: PMID 20439489]
- Bclaf1 acts causally upstream of or within positive regulation of apoptotic process [sequence orthology: GO_REF:0000008]
- Bclaf1 has protein binding; input Ntrk2 [physical interaction: PMID 11591653]
Other statements:
- Bclaf1 (located in nucleus) [sequence orthology: GO_REF:0000008]